3-O-{(1->[3)-alpha-D-Xyl-(1->3)-beta-D-GlcA-(1->](n)-4)-beta-D-Xyl-(1->4)-Rib-ol-P-Rib-ol-P-3-beta-D-GalNAc-(1->3)-beta-D-GlcNAc-(1->4)-O-6-P-alpha-D-Man}-L-Thr-[protein] + UDP-alpha-D-glucuronate = 3-O-{beta-D-GlcA-(1->[3)-alpha-D-Xyl-(1->3)-beta-D-GlcA-(1->](n)-4)-beta-D-Xyl-(1->4)-Rib-ol-P-Rib-ol-P-3-beta-D-GalNAc-(1->3)-beta-D-GlcNAc-(1->4)-O-6-P-alpha-D-Man}-L-Thr-[protein] + UDP + H(+)
Rhea reaction RHEA:67924

Left side:
- 3-O-{(1->[3)-alpha-D-Xyl-(1->3)-beta-D-GlcA-(1->](n)-4)-beta-D-Xyl-(1->4)-Rib-ol-P-Rib-ol-P-3-beta-D-GalNAc-(1->3)-beta-D-GlcNAc-(1->4)-O-6-P-alpha-D-Man}-L-Thr-[protein]: POLYMER:17484; formula C41H70N3O38P3(C11H15O10)n, charge (-4)(-1)n; polymer of CHEBI:177354
- UDP-alpha-D-glucuronate [UDP-α-D-glucuronate(3−)]: CHEBI:58052; formula C15H19N2O18P2, charge -3; SMILES O=C([O-])[C@H]1O[C@H](OP(=O)([O-])OP(=O)([O-])OC[C@H]2O[C@@H](n3ccc(=O)[nH]c3=O)[C@H](O)[C@@H]2O)[C@H](O)[C@@H](O)[C@@H]1O
Right side:
- 3-O-{beta-D-GlcA-(1->[3)-alpha-D-Xyl-(1->3)-beta-D-GlcA-(1->](n)-4)-beta-D-Xyl-(1->4)-Rib-ol-P-Rib-ol-P-3-beta-D-GalNAc-(1->3)-beta-D-GlcNAc-(1->4)-O-6-P-alpha-D-Man}-L-Thr-[protein]: POLYMER:17486; formula C47H77N3O44P3(C11H15O10)n, charge (-5)(-1)n; polymer of CHEBI:177355
- UDP [UDP(3−)]: CHEBI:58223; formula C9H11N2O12P2, charge -3; SMILES O=c1ccn([C@@H]2O[C@H](COP(=O)([O-])OP(=O)([O-])[O-])[C@@H](O)[C@H]2O)c(=O)[nH]1
- H(+) [hydron]: CHEBI:15378; formula H, charge 1; SMILES [H+]
Status: approved, chemically balanced.
Cross-references: MetaCyc RXN-19405; MetaCyc RXN-19406; KEGG R12298

Enzymes curated in Swiss-Prot (11 proteins, 6 organisms):
- Homo sapiens (Human): LARGE1, Xylosyl- and glucuronyltransferase LARGE1 (O95461; physiological direction left-to-right; experimental; PMID:22223806, PMID:23125099, PMID:25138275, PMID:25279697, PMID:25279699, PMID:32975514); LARGE2, Xylosyl- and glucuronyltransferase LARGE2 (Q8N3Y3; physiological direction left-to-right; by similarity)
- Mus musculus (Mouse): Large2, Xylosyl- and glucuronyltransferase LARGE2 (Q5XPT3; physiological direction left-to-right; experimental; PMID:23125099, PMID:23135544); Large1, Xylosyl- and glucuronyltransferase LARGE1 (Q9Z1M7; physiological direction left-to-right; experimental; PMID:25138275, PMID:32975514)
- Danio rerio (Zebrafish) (Brachydanio rerio): large2, Xylosyl- and glucuronyltransferase LARGE2s (Q66PG1; physiological direction left-to-right; by similarity); large1, Xylosyl- and glucuronyltransferase LARGE1 (Q66PG2; physiological direction left-to-right; by similarity)
- Gallus gallus (Chicken): LARGE1, Xylosyl- and glucuronyltransferase LARGE1 (Q66PG3; physiological direction left-to-right; by similarity); LARGE2, Xylosyl- and glucuronyltransferase LARGE2s (Q66PG4; physiological direction left-to-right; by similarity)
- Rattus norvegicus (Rat): Large2, Xylosyl- and glucuronyltransferase LARGE2 (Q6P7A1; physiological direction left-to-right; by similarity)
- Xenopus laevis (African clawed frog): large2-b, Xylosyl- and glucuronyltransferase LARGE2s (Q32NJ7; physiological direction left-to-right; by similarity); large2-a, Xylosyl- and glucuronyltransferase LARGE2s (Q6PA90; physiological direction left-to-right; by similarity)

Literature: PMID:23125099, PMID:22223806
